MNXR198343: reaction in the MetaNetX namespace

Reaction: hexadecanoate + 1-hexadecanoyl-2-(9Z-octadecenoyl)-glycerol + H(+) = 1,3-dihexadecanoyl-2-(9Z-octadecenoyl)glycerol + H2O
Mass and charge balanced.
Compounds:
- hexadecanoate (MNXM108; chebi:7896), C16H31O2, charge -1, SMILES CCCCCCCCCCCCCCCC(=O)[O-]
- 1-hexadecanoyl-2-(9Z-octadecenoyl)-glycerol (MNXM1368173; chebi:75585), C37H70O5, charge 0, SMILES CCCCCCCC/C=C\CCCCCCCC(=O)OC(CO)COC(=O)CCCCCCCCCCCCCCC
- H(+) (MNXM1; mnx:PROTON), H, charge 1, SMILES [H+]
- 1,3-dihexadecanoyl-2-(9Z-octadecenoyl)glycerol (MNXM133744; chebi:75688), C53H100O6, charge 0, SMILES CCCCCCCC/C=C\CCCCCCCC(=O)OC(COC(=O)CCCCCCCCCCCCCCC)COC(=O)CCCCCCCCCCCCCCC
- H2O (WATER; mnx:WATER), H2O, charge 0, SMILES [H]O[H]

The same reaction in each source database:
- Rhea 40979: 1,3-dihexadecanoyl-2-(9Z-octadecenoyl)glycerol + H2O = 1-hexadecanoyl-2-(9Z-octadecenoyl)-glycerol + hexadecanoate + H(+)
